# UxaR regulon

Organism: Bacteroides cellulosilyticus DSM 14838
Source: RegPrecise 3
Regulator type: Transcription factor
Regulation mode: repressor
Size: 3 genes in 2 operons
Method: comparative genomics reconstruction; positions are relative to the first gene's start codon

Regulated operons:
Operon uxaR-uxaB
  Site: AAAATAATTCGTATCTTTGC at -91 (score 6.1)
  uxaR (BACCELL_04799): Predicted transcriptional regulator for galacturonate catabolism, LacI family
  uxaB (BACCELL_04800): Altronate oxidoreductase (EC 1.1.1.58)
Operon uxaC
  Site: GCAAAGATACGAATTATTTT at -166 (score 6.1)
  uxaC (BACCELL_04798): Uronate isomerase (EC 5.3.1.12)

Biological process: Glucuronate utilization; Galacturonate utilization
Effector: Glucuronate; Galacturonate
Regulator family: LacI
Regulator locus tag: BACCELL_04799
Regulog: UxaR - Bacteroidaceae
